Glycosylation changes in TGFB activation and SMAD-dependent pathway
Role of glycosylation in TGF-β signaling and epithelial-to-mesenchymal transition in cancer. Jing Zhang, et al. Protein Cell. 2021 Feb;12(2):89-106. PMC7862465, F2

Glycosylation changes in TGF-β activation and SMAD-dependent pathway. (A) Activation of TGF-β. The mature TGF-β is noncovalently bound to the latency-associated peptide (LAP) and forms a latent TGF-β complex with the latent TGF-β-binding protein (LTBP). TGF-β can be released from the latent complex via cleavage of LAP by proteases digestion or integrin-dependent activation. The secreted TGF-β precursor contains N-linked complex type structures. (B) Canonical SMAD-dependent pathway. Receptor signaling starts with active TGF-β binding to the TGF-β type II receptor (TβRII), a constitutively activated kinase, which phosphorylates the TGF-β type I (TβRI), both located in the plasma membrane. Then the actived TβRII/TβRI complex phosphorylates the SMAD2/3, which can form heteromeric complexes with SMAD4. These complexes translocate into nucleus where they can modulate the transcription of target genes. Both TβRII and TβRI can be N- and O-glycosylated. Oligomannosidic, branching structures and core fucosylation are important for the localization and function of receptors. In addition, Lewis antigens attached on TβRI are observed in cancer cells

Text mining of the figure suggests these Homo sapiens genes: LAP, SMAD2, SMAD3, SMAD7, SMAD4
